Pathway: tetrahydrofolate biosynthesis
Organism: Chlamydia pneumoniae (Chlamydophila pneumoniae)

Class: Cofactor biosynthesis

Sub-pathway: 2-amino-4-hydroxy-6-hydroxymethyl-7,8-dihydropteridine diphosphate from 7,8-dihydroneopterin triphosphate
Step 3 of 4: Probable dihydroneopterin aldolase, gene folB (CPn_0757), UniProt Q9Z7E9, EC 4.1.2.25
  7,8-dihydroneopterin = 6-hydroxymethyl-7,8-dihydropterin + glycolaldehyde [RHEA:10540]
Step 4 of 4: Folate synthesis bifunctional protein, gene folKP (CPn_0758), UniProt Q9Z7E8, EC 2.7.6.3, 2.5.1.15
  6-hydroxymethyl-7,8-dihydropterin + ATP = (7,8-dihydropterin-6-yl)methyl diphosphate + AMP + H(+) [RHEA:11412]
  (7,8-dihydropterin-6-yl)methyl diphosphate + 4-aminobenzoate = 7,8-dihydropteroate + diphosphate [RHEA:19949]
  Cofactors: Mg(2+)

Sub-pathway: 7,8-dihydrofolate from 2-amino-4-hydroxy-6-hydroxymethyl-7,8-dihydropteridine diphosphate and 4-aminobenzoate
Step 1 of 2: Folate synthesis bifunctional protein, gene folKP (CPn_0758), UniProt Q9Z7E8, EC 2.7.6.3, 2.5.1.15
  6-hydroxymethyl-7,8-dihydropterin + ATP = (7,8-dihydropterin-6-yl)methyl diphosphate + AMP + H(+) [RHEA:11412]
  (7,8-dihydropterin-6-yl)methyl diphosphate + 4-aminobenzoate = 7,8-dihydropteroate + diphosphate [RHEA:19949]
  Cofactors: Mg(2+)
